sodium arsenite (part 1 of 17)
Rattus norvegicus, Comparative Toxicogenomics Database, MeSH C017947

Sodium arsenite results in increased expression of protein:
- Aadac, Aadat, Aass, Abat, Acad10, Acadm, Acads, Acadsb, Acadvl, Acat1, Acnat2, Aco1, Acot2, Acox1, Acp6, Acsl1, Acsm1, Acsm5, Acss3, Adh1c, Adhfe1, Adi1, Adk, Adrm1, Agxt, Agxt2, Ak2, Ak4, Akr1a1, Akr1c14, Akr1d1, Akr7a2, Aldh4a1, Aldh5a1, Aldh7a1, Aldh8a1, Aldh9a1, Aox1, Aprt, Arg1, Atad3a, Atp5mg, Atp5pd, Atp5po, Auh, Baat, Bckdha, Bckdhb, Bdh1, Bhmt, Blvrb, Bphl, C1qbp, C4a, Cbr4, Cbs, Ces1d, Ces1f, Cgn, Chdh, Col6a1, Comt, mt-Co2, Cpq, Cpt2, Cryl1, Csad, Cyp2c13, D2hgdh, Dbi, Dcxr, Ddah1, Ddt, Decr1, Decr2, Dhfr, Dhrs1, Dhrs4, Dhtkd1, Dlat, Dld, Dlst, Dnpep, Dpys, Dtx3l, Ech1, Echdc3, Echs1, Eci1, Eci2, Eci3, Eef1a1, Eef1b2, Eef1d, Ehhadh, Etfa, Etfb, Etfdh, F2, Fah, Fahd1, Fbp1, Fdxr, Fgb, Fgg, Fh, Fkbp8, Ftcd, Ftl1, Gamt, Gcdh, Gfus, Glrx5, Glyat, Glyatl1, Glyctk, Got1, Got2, Gpd1, Gpx1, Grhpr, Gsta5, Gstm1, Gstm2, Gstm3, Gsto1, Gstz1, H6pd, Haao, Hadh, Hadha, Hadhb, Hao1, Hao2, HBA1, Hbb-b1, Hbe1, Hgd, Hibadh, Hint2, Hmgcs2, Hoga1, Hp, Hpx, Hsd17b10, Hsd17b4, Hspa5, Hsph1, Htra2, Iah1 (PMID 29459688)
- Idh1, Khk, Krt8, Kyat3, Lactb, Lactb2, Lap3, Ldha, Mccc2, Mdh2, Mlycd, Mpst, Mthfd1, Nags, Ndrg2, Ndufb10, Ndufs1, Nit1, Nit2, Nucb2, Oplah, Otc, Pah, Papss2, Pbld1, Pc, Pccb, Pck1, Pcyt2, Pdia3, Pdia6, Pdxk, Pebp1, Pecr, Pgm1, Phyh, Pigr, Pklr, Plg, Pnp, Poldip2, Ppa1, Ppa2, Prdx6, Ptges2, Ptgr1, Pyroxd2, Pzp2, Qdpr, Rack1, Rdx, Rgn, Rida, Rpl10, Rpl14, Rpl27, Rpl34, Rpl4, Rps15a, Rps2, Rps5, Sardh, Scly, Sdha, Sec14l4, Sec31a, Selenbp1, Shmt1, Shmt2, Slc25a13, Sod2, Sord, Xdh, Srprb, Stard10, Suclg1, SULT1C1, Suox, Tkt, Trap1, Tst, Ttpa, Txnrd1, Txnrd2, Uox, Upb1, Uqcrc2, Uqcrfs1, Urad, Xylb (PMID 29459688)
- Abcg2, Actn4, Alpl, Aqp1, Aqp2, Atp1a1, Atp1b1, Atp6v1b2, Atp6v1c1, Atp6v1c2, Atp6v1e1, Atp6v1f, Banf1, Bcam, Cd36, Cd47, Cd59b, Cisd1, Ckmt1, Clcnkb, mt-Co1, Cox4i1, Cox5a, Cox5b, Cox6c, Cox7a2, Cox7c, Csnk2a1, Cyb5a, Cyp4a3, Dad1, Ddost, Dpep1, Erlin2, Ermp1, Flot1, Fnta, Fxyd2, G6pc1, H1f0, H1f4, H2az1, Hist1h2bg, Lman1, Lmna, Lmnb1, Macroh2a1, Maoa, Micos10, Mtarc2, Myh10, Myh9, Myl6, mt-Nd1, mt-Nd3, mt-Nd4, mt-Nd5, Ndufa10, Ndufa11, Ndufa5, Ndufa9, Ndufb1, Ndufs2, Ndufs4, Ndufv2, Ndufv3, Olfml1, Phb1, Phb2, Plpp3, Rhbg, Rpn1, Sec11a, Sfxn1, Slc22a6, Slc23a1, Slc25a1, Slc25a10, Slc25a12, Slc25a20, Slc36a1, Slc38a3, Slc3a2, Slc4a1, Slc4a4, Slc5a2, Slc6a19, Slc7a7, Ssr1, Steap4, Tgm2, Tomm22, Ubtf, Uqcrc1, Uqcrh, Vdac1, Vdac2, Vdac3, Xpnpep2 (PMID 38266420)
- Cav1, Cav3, Chaf1a, Cltc, Cttn, Ezr, Fen1, Gphn, Hspbp1, Itgb3, Itpr3, Msh6, P3h4, Ppp1r8, Prkar2b, Ptk2b, Ptpn6, Rbbp4, Sptlc1, Ube2e1, Wrn (PMID 19072884)
- Apoc1, Apoe, Cep350, Cmya5, Golgb1, Pdzrn4, Sil1 (PMID 31874112)
- Akr1b1, Eno1, Hsp90ab1, Pgam1, Sod1, Txn1 (PMID 16456883)
- Cybb, Il1b, Il6, Ncf1, Nox4 (PMID 21605584)
- Hif1a, Hk2, Mki67, Pkm, Slc2a1 (PMID 38977090)
- Acsl4, Il18, Mpo, Ptgs2 (PMID 32593899)
- Ccl2, Crp, Icam1, Vcam1 (PMID 25058445)
- Ccn2, Col3a1, Smad4, Tgfbr2 (PMID 27889505)
- Col1a1, Map3k7, Traf6, Vim (PMID 39083929)
- Mmp2, Mmp9, Plau, Vegfa (PMID 21167264)
- ABCB1, Abcc1, Gstp1 (PMID 11455017)
- ACSL, Mettl14, Ythdf2 (PMID 37730054)
- Ager, Hmgb1, Pik3cb (PMID 34673086)
- Apoc3, Fabp1, Srebf1 (PMID 39746780)
- Atf3, Becn1, Map1lc3b (PMID 26432159)
- Atf4, Bcl2, Xbp1 (PMID 17645694)
- Bad, Rela, Tnf (PMID 19429265)
- Camkk2, Mef2a, Tnni3 (PMID 25089838)
- Casp1, Nlrp3, Pycard (PMID 34920032)
- Casp3, Cycs, Ddit3 (PMID 17681577)
- Casp8, Fadd, Faslg (PMID 20946910)
- Ccnd1, Myc, Pcna (PMID 11559025)
- Cdkn1a, Jun, Tp53 (PMID 16797887)
- Gclc, Gclm, Nfe2l2 (PMID 21465251)
- IL1, Itga4, Itgam (PMID 39325335)
- Il17a, Myd88, Tlr4 (PMID 34251737)
- Acta2, Col1a2 (PMID 38714084)
- Afp, Wt1 (PMID 16876216)
- Ascl4, Chac1 (PMID 39667319)
- Bax, Gadd45a (PMID 14514659)
- Baz2a, Kat2a (PMID 37757915)
- Capn1, Capn2 (PMID 18674524)
- Casp9, Tshr (PMID 39771102)
- Ctnnb1, Slc1a5 (PMID 37393816)
- Dnajb1, Hspb1 (PMID 16729991)
- Drd2, Th (PMID 25179238)
- Epo, Fbxo32 (PMID 37624196)
- Hspa8, Il10 (PMID 10216529)
- Mapk10, Mapk14 (PMID 11446828)
- Mapk8, Mapk9 (PMID 27966075)
- Mt1a, Prom1 (PMID 23137061)
- Nos2, Nos3 (PMID 25218292)
- Abcc2 (PMID 11408547)
- Ache (PMID 22614922)
- As3mt (PMID 38578163)
- Birc5 (PMID 32474354)
- Col4a1 (PMID 38564859)
- Cryab (PMID 8591993)
- Dnmt1 (PMID 36988786)
- Fas (PMID 34953944)
- Flna (PMID 37740811)
- Gpt (PMID 27174133)
- Havcr1 (PMID 26008221)
- Hmox1 (PMID 11353137)
- Hspa1a (PMID 12690470)
- Mt1a (PMID 31199764)
- Ncam1 (PMID 23811142)
- Cybb (PMID 39201564)
- Parp1 (PMID 31163222)
- Pomc (PMID 37704839)
- Pparg (PMID 28283887)
- Serpinf1 (PMID 23229538)
- Sqstm1 (PMID 30551535)
- Syngap1 (PMID 22421273)
- Tgfb1 (PMID 20371363)

Sodium arsenite results in decreased expression of protein:
- Actn1, Actr2, Add1, Ak1, Aldh1a2, Aldoa, Aldoc, Anxa1, Anxa2, Anxa5, Arpc2, Atp1a1, Atp1a3, Atp2a1, Atp2a2, Atp6v1a, Atp6v1b2, Atp6v1e1, Bdh2, Bgn, Calm1, Cand1, Canx, Cap1, Cbr1, Cirbp, Ckb, Ckm, Clic4, Clic6, Cltc, Cntn1, Col14a1, Col4a1, Cops4, Crabp1, Crybb2, Dctn1, Ddx1, Des, Dhx9, Dnm1l, Dpysl2, Dpysl3, Dsp, Dync1h1, Eea1, Eno2, Eno3, Erlin2, Ero1a, Esyt1, Ezr, Fbn1, Fermt2, Fhl1, Flna, Flnc, Fscn1, Gdi1, Get3, Gnat1, Gnb1, Gpx3, Gsn, Hnrnpa1, Hnrnph3, Hsp90b1, Hspa1l, Ilf3, Ilk, Iqgap1, Itpr1, Lamb2, Lamc1, Ldhb, Lgals1, Lmna, Lmnb2, Lrp1, Map1b, Mpz, Myh10, Myh11, Mylk, Myof, Napa, Niban1, Nid1, Npepps, Ogn, Opa1, Otub1, Oxsr1, Pafah1b2, Pdlim7, Pfkl, Pfkm, Pgam1, Pithd1, Pitpna, Pkm, Plcb4, Ppp1r12a, Ppp1r12b, Ppp2r1a, Prelp, Prep, Prkar1a, Prph, Prps1, Psmd2, Pura, Pygb, Pygm, Rab11b, Rab7a, Rbp1, Rbp3, Rlbp1, Rpe65, Rtn4, Ruvbl1, Ruvbl2, Sbds, Septin11, Septin2, Septin7, Septin9, Serpinc1, Serpinf1, Set, Skp1, Slc25a12, Slc2a1, Snx6, Sorbs2, Spon1, Sptbn1, Srsf1, Stxbp1, Synm, Tagln, Tln1, Tln2, Tmod1, Tmt1a, Tnpo1, Tpm1, Tpm2 (PMID 29459688)
- Tpm3, Uchl1, Uso1, Usp14, Usp5, Vat1, Vcl, Vtn, Ywhab, Ywhae, Ywhag, Ywhaz (PMID 29459688)
- Abcf1, Acsm5, Ak3, Calb1, Carhsp1, Casr, Ccdc22, Clasp2, Cmpk1, Ehd2, Fau, Fubp1, Fxr1, Gatm, Glrx3, Hsd11b2, Hspb1, Mb, Ndufaf4, Necap2, Nedd8, Nmt1, Nudcd2, Ptpn6, Pvalb, Rraga, Sar1b, Sec22b, Serpina3l, Serpinh1, Sgk2, Snx3, Sult1c2, Timm44, Tram1, Trap1, Ttr, Tuba4a, Tubb4b, Xpo1, Ybx1, Yme1l1 (PMID 38266420)
- Apoa1, Apoa4, C3, Col1a1, Eef1a1, Gc, Golgb1, Ino80, Mpp7, Nfkb1, Numa1, Psmb8, Sirt6, Snx1, Tsc1, Tubb5, Vcp (PMID 31874112)
- Cdc42, Dhfr, Dmtn, Dusp3, Hap1, Homer1, Lrrfip1, Mapk8, Optn, P4hb, Pxn, Ran, Yes1 (PMID 19072884)
- Ccnd1, Cdk4, Esr1, Vegfa (PMID 20598115)
- Fos, Gria2, Grm1, Grin1 (PMID 38578163)
- Slc5a5, Tg, Tpo, Vdr (PMID 39771102)
- Acox1, Cpt1a, Got1 (PMID 39746780)
- Bdnf, Drd2, Slc18a2 (PMID 27966075)
- Cat, Gsr, Nfkbia (PMID 19429265)
- Creb1, Mapk1, Mapk3 (PMID 28099871)
- Cyp17a1, Hsd17b11, Star (PMID 30557709)
- Gdf1, Sirt1, Sp1 (PMID 33360347)
- Nrf1, Ppargc1a, Tfam (PMID 26767369)
- Pink1, Pparg, Prkn (PMID 30551535)
- Ache, Prkcb (PMID 24517892)
- Aqp3, Gsto1 (PMID 32736004)
- Cdkn1a, Cdkn2a (PMID 16876216)
- Dlg4, Grin2a (PMID 22421273)
- Fshb, Lhb (PMID 12883085)
- Grin1, Ntrk2 (PMID 29723552)
- Gstk1, Ythdf1 (PMID 37730054)
- Hmox1, Nfe2l2 (PMID 24952339)
- Ifng, Il4 (PMID 19145326)
- Krt14, Krt8 (PMID 16456883)
- Ogg1, Pten (PMID 26432159)
- Sod2, Ucp2 (PMID 25764338)
- Akt1 (PMID 29657918)
- Alad (PMID 24970117)
- Alb (PMID 18809455)
- Bcl2 (PMID 14514659)
- Bcl2l1 (PMID 19616567)
- Calm3 (PMID 25089838)
- Casp12 (PMID 17645694)
- Chat (PMID 21839772)
- Cisd2 (PMID 39808878)
- Epb41 (PMID 20946910)
- Epor (PMID 37624196)
- Gfap (PMID 20829427)
- Gpx4 (PMID 32593899)
- Grm5 (PMID 24759735)
- Hbegf (PMID 29228391)
- Hdac6 (PMID 37757915)
- Il10 (PMID 39083929)
- Ins2 (PMID 32531573)
- Mki67 (PMID 21964460)
- Nos1 (PMID 19409443)
- Reck (PMID 21167264)
- Socs1 (PMID 36988786)
- Sord (PMID 16483355)
- Th (PMID 19631675)
- Tnf (PMID 10216529)
- Tnfrsf11a (PMID 36456742)
- Tp53 (PMID 28785074)

Sodium arsenite results in decreased expression of mRNA:
- Actg1, Adcyap1r1, Adora2b, Ap2a2, Atp1a3, Atp2b3, B3gat1, B4galnt1, B4galt1, B4galt2, Bhlha15, Bhlhe40, Bmal1, C1galt1, Cacna1g, Cacna1h, Cacna1i, Cacna2d2, Cacng4, Casr, Ccnd2, Ccne1, Chsy1, Col9a1, Cry1, Csnk1e, Dnm1, Dnmt3a, Dusp16, Dusp8, Efnb1, Efnb2, Efnb3, Epha8, Ephb2, Ffar1, Fgfr3, Flna, Gabbr2, Galnt14, Galnt9, Gata4, Gcnt2, Glce, Gna11, Gna12, Gtf2i, Hcn2, Hes1, Hs3st1, Itgb5, Itpr1, Jun, Kcna2, Kcnk10, Kcnk3, Kcnq1, L1cam, Lrp5, Mapk13, Mcm7, Mef2a, Mef2d, Mgat4a, Mir218-1, Mir218-2, Mir27b, Mir301a, Mir541, Mir877, Mmp15, Mrps6, Myc, Mylk, Nherf1, Ntrk1, Pak3, Pde2a, Pdha1, Pdk1, Per2, Per3, Pfkl, Pklr, Pkm, Pla2g4b, Plcb3, Plxna1, Pola1, Pold2, Pole, Ppp2r3a, Ppp2r5c, Prkcb, Prkd3, Ptch1, Pten, Rapgef1, Rb1, Ret, Rock2, Rorc, Rpl14, Rpl17, Rpl21, Rpl27a, Rpl29, Rpl3, Rpl31, Rpl34, Rpl36, Rpl4, Rpl5, Rpl8, Rps17, Rps25, Rps27, Rps3, Rps6ka5, Rps8, Rras2, Ryr2, Sdc1, Sema3c, Sema6b, Shc2, Slc2a2, Slc8a2, Slit1, St3gal1, St6gal1, Stx2, Tgfb2, Thbs3, Tpm4, Trpm2, Unc5a, Unc5d, Xxylt1 (PMID 35314868)
- Akr1a1, Atp5f1d, Atxn10, Ca2, Casp2, Cdc73, Col3a1, Cox5a, Cr1l, Ddx5, Dhx33, Ehbp1, Grb10, Hspa9, Khdrbs1, Lamc1, Lbr, Map1lc3b, Nap1l1, Nr1d2, Ogn, Pnrc1, Rabggtb, Rps2, Selenof, Spry2, Srprb, Ssb, Strn3, Tnni1, Tubb4b, Csde1, Ywhae (PMID 19072884)
- Camk2d, Etnk1, Gabpa, Gng5-ps3, Hnrnpcl1, Hspb1, Man1a1, Mob3b, Rsrc1, Selenoi, Slc46a1, Sumf1, Thumpd1, Tmem245, Ttc32, Vrk3 (PMID 37704839)
- Adck2, Ankrd11, Ankrd12, Cacna1a, Cbx1, Chd7, Eif4g1, Hnrnpa3, Pcca, Sf3b1, Tob2, Usp42, Zdhhc4 (PMID 21297353)
- Bach1, Mir125b1, Mir19a, Mir20a, Mir26a1, Mir339, Mir34c, Mir423, Mir425, Mir6321, Mir702, Snora36c (PMID 25625412)
- Bdnf, Fos, Ehmt2, Gria2, Grm1, Kat2a, Kdm1a, Kdm3a, Kdm5a, Grin1, Suv39h1 (PMID 38578163)
- Cyp17a1, Cyp19a1, Ehmt2, Hsd17b1, Kdm4a, Lhcgr, Suv39h2 (PMID 30557709)
- Abcb1b, Abcc1, Abcc4, Aqp3, Gsto1, Kl (PMID 32736004)
- Ccna1, Ccnb1, Cdk1, Cdk2 (PMID 37449383)
- Ccnd1, Cdk4, Esr1, Vegfa (PMID 20598115)
- Cdkn1a, Cdkn2a, Fgfr1, Igf2 (PMID 16876216)
- Cox4i1, Nrf1, Ppargc1a, Tfam (PMID 26767369)
- Cat, Sod1, Txnrd1 (PMID 23603382)
- Cyp11a1, Hsd3b5, Star (PMID 30151564)
- Drd1, Drd2, Nfe2l2 (PMID 20699118)
- Gclc, Gclm, Nqo1 (PMID 39318027)
- Gdf1, Sirt1, Sp1 (PMID 33360347)
- Hdac3, Hdac6, Hsd3b2 (PMID 37757915)
- Acaca, Srebf1 (PMID 32593899)
- Acox1, Cpt1a (PMID 39746780)
- Arhgdia, Glod4 (PMID 39325335)
- Bmp7, Ctnnb1 (PMID 23137061)
- Ccnd3, Mycn (PMID 11241755)
- mt-Co1, Cox4i1 (PMID 28225195)
- Gfap, Hbegf (PMID 29228391)
- Hspa1a, Hspb8 (PMID 37368603)
- Htr1a, Htr2a (PMID 25128769)
- Ins2, Pdx1 (PMID 32531573)
- mt-Nd1, mt-Nd2 (PMID 27425645)
- Bcl2 (PMID 24497207)
- Calm3 (PMID 25089838)
- Chrm2 (PMID 24517892)
- Cisd2 (PMID 39808878)
- Cnr1 (PMID 24448467)
- Gpx1 (PMID 29935397)
- Grin1 (PMID 29723552)
- Grin2a (PMID 19041379)
- Grm5 (PMID 24759735)
- Gys2 (PMID 37730054)
- Hmox1 (PMID 27174133)
- HSD3B (PMID 39354181)
- Ins1 (PMID 16413591)
- Mgp (PMID 23104429)
- Nos2 (PMID 37120063)
- Nos3 (PMID 25058445)
- Sod2 (PMID 20122981)
- Tp53 (PMID 36437433)
- Ucp2 (PMID 25764338)

Sodium arsenite results in increased expression of mRNA:
- Actb, Amelx, Atxn2, Bmi1, Coq7, Eef1g, Hba-a1, Hbb-b1, Luc7l2, Naip6, Opn3, Pik3r1, Ppp1cb, Psmd12, Rabif, Rpl26, Rpl27a, Rpl6, Rps11, Rps16, Rps5, Skp1, Slc4a1ap, Srp14, Tfpi (PMID 19072884)
- Ccnc, Ccnd1, Ccnd2, Erbb2, Erbb3, Gstp1, Hras, Id1, Igf2, Kras, Met, Mgmt, Myc, Pcna, Ptma, Rb1, Tgfb3, Wee1, Wt1 (PMID 11241755)
- Akt1s1, Dock1, Fbxw2, Foxk2, Giot1, Gzmb, Gzmc, Ldhb, Myadm, Nemf, Or6c33, S100a10, S100a13, S100a6, S100a8, S100a9, Tubgcp5, Usp31 (PMID 21297353)
- Mir126b, Mir148b, Mir151, Mir183, Mir192, Mir194-1, Mir25, Mir331, Mir450a1, Mir497, Mir532, Mir672, Mir872, Mir96, Mir99b (PMID 25625412)
- Adam30, Alpl, Cfb, Flt4, Gsdma, Itga4, Itgam, Lbp, Padi4, Spsb1, Tcn2, Vgf (PMID 37704839)
- Ager, Apaf1, Atf6, Casp6, Ddit3, Eif2ak3, Ern1, Hspa5, Mapk15, Nlrp3 (PMID 38897041)
- Acap1, Anxa2, Gpi, Mvp, Pgam1, Rhoa, Ten1 (PMID 39325335)
- Bax, Il1b, Mapk14, Mapk8, Rela, Tgfb1, Tnf (PMID 24497207)
- Cd24, Ncam1, Osr1, Prom1, Ptgs2 (PMID 23137061)
- Afp, Hgf, Mt1a, Sod1 (PMID 16876216)
- Baz2a, Ep300, Kat2a, Setdb1 (PMID 37757915)
- Casp7, Ccne1, Cdkn1a, Cdkn1b (PMID 37449383)
- Cpt2, Crot, Lcat, Mtr (PMID 25697676)
- Apoc3, Fabp1, Srebf1 (PMID 39746780)
- Becn1, Map1lc3a, Map1lc3b (PMID 39318027)
- Camkk2, Mef2a, Tnni3 (PMID 25089838)
- Drd1, Sod2, Txn1 (PMID 20699118)
- Fos, Gclc, Jun (PMID 12210719)
- Mir29a, Mir29b1, Mir671 (PMID 35314868)
- Nfatc1, Tnfrsf11a, Traf6 (PMID 36456742)
- ABCB1, Abcc2 (PMID 11408547)
- Acsl4, Ccn2 (PMID 32593899)
- Alpi, Hspa1a (PMID 12388181)
- Birc5, Mmp9 (PMID 32474354)
- Casp3, Casp9 (PMID 23906897)
- Ccl2, Il6 (PMID 15689417)
- Cyba, Nox4 (PMID 25218292)
- G6pc1, Pck1 (PMID 37730054)
- Gad1, Gad2 (PMID 20376865)
- Kdm3b, Suv39h1 (PMID 30557709)
- Myd88, Tlr4 (PMID 34251737)
- Nfkb1, Tp53 (PMID 31163222)
- St8sia2, St8sia4 (PMID 23811142)
- Abcc1 (PMID 11455017)
- Arc (PMID 38578163)
- As3mt (PMID 35227329)
- Col1a1 (PMID 20371363)
- Cryab (PMID 8591993)
- Cxcl1 (PMID 26008221)
- Cybb (PMID 26079204)
- Cyp1a1 (PMID 21621526)
- Drd2 (PMID 25179238)
- Fas (PMID 34953944)
- Flna (PMID 37740811)
- Gclm (PMID 21465251)
- Gpatch3 (PMID 18505831)
- Gpx1 (PMID 23603382)
- Havcr1 (PMID 36437433)
- Hmox1 (PMID 12637567)
- Hsp90aa1 (PMID 16815819)
- Hsp90ab1 (PMID 37368603)
- Mt1a (PMID 27151894)
- Nfe2l2 (PMID 19933942)
- Ngb (PMID 21117137)
- Nos2 (PMID 25058445)
- Parp1 (PMID 28283887)
- Prdx2 (PMID 12799770)
- Shc1 (PMID 33360347)
- Slc2a2 (PMID 32531573)
- Smad3 (PMID 27174133)

Sodium arsenite results in increased activity of protein:
- Atf6, Bcl2, Casp12, Ddit3 (PMID 18715270)
- Ckm, Got1, Ldha (PMID 37120063)
- G6pd, Gsr (PMID 10996542)
- Mapk1, Mapk3 (PMID 14514659)
- Mapk8, Mapk9 (PMID 17658681)
- Mmp2, Mmp9 (PMID 21167264)
- Ptgs1, Ptgs2 (PMID 22236721)
- Ache (PMID 20376865)
- Casp3 (PMID 17645694)
- Casp8 (PMID 20946910)
- Casp9 (PMID 29278859)
- Cat (PMID 16959597)
- Glb1 (PMID 23104429)
- Gpt (PMID 30066062)
- Hmox1 (PMID 10587409)
- Mapk14 (PMID 8971075)
- Mapkapk2 (PMID 9288946)
- Mpo (PMID 26439596)

Sodium arsenite results in increased phosphorylation of protein:
- Chuk, Ikbkb, Rela (PMID 19616567)
- Egfr, Shc1 (PMID 9710602)
- Eif4ebp1, Mtor (PMID 38977090)
- Mapk1, Mapk3 (PMID 15849723)
- Mapk8, Mapk9 (PMID 11408547)
- Smad2, Smad3 (PMID 21605584)
- Bcl2l11 (PMID 16818494)
- Eif2a (PMID 19171178)
- Ern1 (PMID 32593899)
- Hspb1 (PMID 20864298)
- Mapk10 (PMID 24952339)
- Mapt (PMID 18674524)
- Nfkbia (PMID 36988786)
- Ppp1ca (PMID 27966075)
- Rps6kb1 (PMID 26432159)
- Tp53 (PMID 31163222)

Sodium arsenite results in decreased activity of protein:
- Gpx1, Nos1 (PMID 37120063)
- Hsd17b1, Hsd3b1 (PMID 20580664)
- Sod1, Sod2 (PMID 15804455)
- Ache (PMID 18809455)
- Alad (PMID 16389662)
- Casp3 (PMID 16433889)
- Cat (PMID 10996542)
- G6pd (PMID 20371363)
- Gsr (PMID 16931443)
- Mpo (PMID 10216529)
- Nr3c1 (PMID 11333185)
- Ogdh (PMID 12915223)

Sodium arsenite results in decreased phosphorylation of protein:
- Akt1, Creb1, Gsk3b, Ppp1r1b (PMID 27966075)
- Camk2a, Mapk1, Mapk3 (PMID 22421273)
- Ptk2, Pxn (PMID 15537746)
- Egfr (PMID 29228391)
- Nefh (PMID 18674524)

Sodium arsenite results in increased expression of protein modified form:
- Atf2, Jun (PMID 16797887)
- Mapk1, Mapk3 (PMID 19672740)
- Agt (PMID 26079204)
- Eif2s1 (PMID 30404558)
- Ncam1 (PMID 23811142)
- Smad2 (PMID 34673086)
- Smad3 (PMID 27889505)

Sodium arsenite results in increased expression of:
- Casp3, Nos2, Ptgs2, Tnf, Vegfa (PMID 26439596)
- Cybb, Keap1, Nox4 (PMID 24062023)

Sodium arsenite results in increased secretion of protein:
- Fabp3, Lcn2 (PMID 32736004)
- Il6, Mt1a (PMID 31163222)
- Mmp2, Mmp9 (PMID 19933942)
- Il1b (PMID 39325335)
- Tnf (PMID 19672740)

Sodium arsenite affects the expression of mRNA:
- Gclc, Gclm, Keap1 (PMID 25625412)
- Wnt4, Wt1 (PMID 23137061)
- Slc25a20 (PMID 25697676)

Sodium arsenite affects the localization of protein:
- ELAV1, Tia1 (PMID 19171178)
- Cycs (PMID 19672740)
- Slc4a1 (PMID 20946910)
- Snca (PMID 17681577)

Sodium arsenite results in decreased methylation of promoter:
- Apoc3, Fabp1, Srebf1 (PMID 39746780)
- Slc2a2 (PMID 32531573)

Sodium arsenite results in decreased expression of:
- Gap43, Snca (PMID 25639566)
- Hmox1, Nfe2l2 (PMID 24062023)

Sodium arsenite results in decreased secretion of protein:
- Lhb, Prl (PMID 27151894)
- Hbegf (PMID 29228391)
- Il10 (PMID 39771102)

Sodium arsenite results in increased cleavage of protein:
- Casp3 (PMID 19429265)
- Casp8 (PMID 35939230)
- Parp1 (PMID 19616567)

Sodium arsenite affects the activity of protein:
- Hmgcr (PMID 26044777)
- Ybx1 (PMID 10411148)

Sodium arsenite results in increased localization of protein:
- Igf2bp2, Mettl14 (PMID 38714084)

Sodium arsenite affects the phosphorylation of protein:
- Mapk1, Mapk3 (PMID 16456883)

Sodium arsenite results in decreased expression of protein modified form:
- Mapk1, Mapk3 (PMID 28099871)

Sodium arsenite results in increased activity of protein modified form:
- C3 (PMID 20946910)

Sodium arsenite results in decreased abundance of gene:
- mt-Co1 (PMID 27425645)

Sodium arsenite affects the expression of protein modified form:
- Creb1 (PMID 28099871)

Sodium arsenite results in increased degradation of protein:
- Nfkbia (PMID 15849723)

Sodium arsenite results in increased methylation of mRNA:
- Tgfb1 (PMID 38714084)

Interactions in context:
- ABCB1 protein results in decreased susceptibility to sodium arsenite (PMID 11455017)
- ABCC1 protein results in decreased susceptibility to sodium arsenite (PMID 11455017)
- ABCC2 protein results in decreased susceptibility to sodium arsenite (PMID 11455017)
- Dactinomycin inhibits the reaction [sodium arsenite results in increased expression of ABCC2 mRNA] (PMID 11408547)
- Quercetin inhibits the reaction [sodium arsenite results in increased expression of ABCC2 mRNA] (PMID 11408547)
- [alpha-Tocopherol co-treated with Ascorbic Acid] inhibits the reaction [sodium arsenite results in increased expression of ACAP1 mRNA] (PMID 39325335)
- Curcumin inhibits the reaction [sodium arsenite results in decreased activity of ACHE protein] (PMID 18809455, 21839772)
- Dichlorvos inhibits the reaction [sodium arsenite results in increased activity of ACHE protein] (PMID 25895260)
- [lead chloride co-treated with Cadmium Chloride co-treated with Mercuric Chloride co-treated with sodium arsenite] results in increased activity of ACHE protein (PMID 36646412)
- [sodium arsenite co-treated with Dichlorvos co-treated with Monocrotophos] results in decreased activity of ACHE protein (PMID 21349312)
- [sodium arsenite co-treated with Dichlorvos] results in decreased activity of ACHE protein (PMID 21349312)
- [[sodium arsenite results in increased abundance of Arsenic] co-treated with [Sodium Fluoride results in increased abundance of Fluorides]] results in decreased activity of ACHE protein (PMID 33609566)
- [sodium arsenite results in increased abundance of Arsenic] which results in decreased activity of ACHE protein (PMID 29233033)
- [sodium arsenite results in increased abundance of Arsenic] which results in increased activity of ACHE protein (PMID 39079579)
- [sodium arsenite results in increased abundance of arsenite] which results in decreased activity of ACHE protein (PMID 35307918)
- Vitamin E inhibits the reaction [[sodium arsenite results in increased abundance of Arsenic] which results in decreased activity of ACHE protein] (PMID 29233033)
- [zinc chloride co-treated with Sodium Selenite] inhibits the reaction [[lead chloride co-treated with Cadmium Chloride co-treated with Mercuric Chloride co-treated with sodium arsenite] results in increased activity of ACHE protein] (PMID 36646412)
- [zinc chloride results in increased abundance of Zinc] inhibits the reaction [[sodium arsenite results in increased abundance of Arsenic] which results in decreased activity of ACHE protein] (PMID 29233033)
- [Zinc co-treated with Vitamin E co-treated with Ascorbic Acid] inhibits the reaction [sodium arsenite results in increased activity of ACHE protein] (PMID 23619517)
- CAT inhibits the reaction [[sodium arsenite co-treated with Cadmium Chloride co-treated with lead acetate] results in increased expression of ACTA2 mRNA] (PMID 39722890)
- ethyl 6-(N-(2-chloro-4-fluorophenyl)sulfamoyl)cyclohex-1-ene-1-carboxylate inhibits the reaction [sodium arsenite results in increased expression of ACTA2 protein] (PMID 39083929)
- GCLC inhibits the reaction [[sodium arsenite co-treated with Cadmium Chloride co-treated with lead acetate] results in increased expression of ACTA2 mRNA] (PMID 39722890)
- IGF2BP2 promotes the reaction [sodium arsenite results in increased expression of ACTA2 protein] (PMID 38714084)
- METTL14 promotes the reaction [sodium arsenite results in increased expression of ACTA2 protein] (PMID 38714084)
- N-(1,2,3,5,6,7-hexahydro-S-indacen-4-ylcarbamoyl)-4-(2-hydroxy-2-propanyl)-2-furansulfonamide inhibits the reaction [[sodium arsenite co-treated with Lipopolysaccharides] results in increased expression of ACTA2 protein] (PMID 35963424)
- SERPINH1 protein promotes the reaction [[sodium arsenite co-treated with Lipopolysaccharides] results in increased expression of ACTA2 mRNA] (PMID 35963424)
- [sodium arsenite co-treated with Cadmium Chloride co-treated with lead acetate] results in increased expression of ACTA2 protein (PMID 39722890)
- [sodium arsenite co-treated with Lipopolysaccharides] results in increased expression of ACTA2 mRNA (PMID 35963424)
- [sodium arsenite co-treated with Lipopolysaccharides] results in increased expression of ACTA2 protein (PMID 35963424)
- TGFB1 promotes the reaction [sodium arsenite results in increased expression of ACTA2 protein] (PMID 38714084)
- [sodium arsenite results in increased abundance of Arsenic] which results in decreased expression of ADAM10 mRNA (PMID 38798119)
- [Ascorbic Acid co-treated with alpha-Tocopherol] inhibits the reaction [sodium arsenite results in increased expression of ADAM30 mRNA] (PMID 37704839)
- carvacrol inhibits the reaction [sodium arsenite results in increased expression of AGER mRNA] (PMID 39318027)
- zingerone inhibits the reaction [sodium arsenite results in increased expression of AGER mRNA] (PMID 38897041)
- sodium arsenite inhibits the reaction [AGO2 protein binds to TARBP2 protein] (PMID 30404558)
- sodium arsenite promotes the reaction [AGO2 protein binds to PRKCA protein] (PMID 30404558)
- candesartan cilexetil inhibits the reaction [sodium arsenite results in increased expression of AGT protein modified form] (PMID 27889505)
- [sodium arsenite results in increased abundance of Arsenic] which results in decreased expression of AKAP3 mRNA (PMID 38798119)
- [sodium arsenite results in increased abundance of Arsenic] which results in decreased expression of AKAP3 protein (PMID 38798119)
- [sodium arsenite results in increased abundance of Arsenic] which results in decreased expression of AKAP4 mRNA (PMID 38798119)
- [sodium arsenite results in increased abundance of Arsenic] which results in decreased expression of AKAP4 protein (PMID 38798119)
- Benzo(a)pyrene promotes the reaction [sodium arsenite results in increased expression of AKR1B1 protein] (PMID 16456883)
- sodium arsenite promotes the reaction [Benzo(a)pyrene results in increased expression of AKR1B1 protein] (PMID 16456883)
- [sodium arsenite results in increased abundance of Arsenic] which results in decreased expression of AKT mRNA (PMID 37906532)
- [sodium arsenite results in increased abundance of Arsenic] which results in decreased expression of AKT protein (PMID 37906532)
- sulforaphane inhibits the reaction [[sodium arsenite results in increased abundance of Arsenic] which results in decreased expression of AKT mRNA] (PMID 37906532)
- sulforaphane inhibits the reaction [[sodium arsenite results in increased abundance of Arsenic] which results in decreased expression of AKT protein] (PMID 37906532)
- Curcumin inhibits the reaction [sodium arsenite results in decreased phosphorylation of AKT1 protein] (PMID 27966075)
- Cycloheximide inhibits the reaction [[Hydrogen Peroxide co-treated with sodium arsenite] results in increased phosphorylation of AKT1 protein] (PMID 12472888)
- Exenatide inhibits the reaction [[sodium arsenite results in increased abundance of Arsenic] which results in decreased phosphorylation of AKT1 protein] (PMID 39657381)
- [Hydrogen Peroxide co-treated with sodium arsenite] results in increased phosphorylation of AKT1 protein (PMID 12472888)
- Polysaccharides inhibits the reaction [sodium arsenite results in decreased expression of AKT1 protein] (PMID 31163222)
- [sodium arsenite results in increased abundance of Arsenic] which results in decreased phosphorylation of AKT1 protein (PMID 39657381)
- Succimer inhibits the reaction [sodium arsenite results in decreased expression of AKT1 protein] (PMID 31163222)
- [sodium arsenite results in increased abundance of Arsenic] which results in decreased expression of AKT2 mRNA (PMID 36822304)
- zingerone inhibits the reaction [[sodium arsenite results in increased abundance of Arsenic] which results in decreased expression of AKT2 mRNA] (PMID 36822304)
- Acetylcysteine promotes the reaction [Zinc Sulfate inhibits the reaction [sodium arsenite results in decreased activity of ALAD protein]] (PMID 16959597)
- Centella asiatica extract inhibits the reaction [sodium arsenite results in decreased activity of ALAD protein] (PMID 16389662)
- Lithium Carbonate promotes the reaction [sodium arsenite results in decreased activity of ALAD protein] (PMID 28988373)
- sodium arsenite promotes the reaction [Lithium Carbonate results in decreased activity of ALAD protein] (PMID 28988373)
- Succimer inhibits the reaction [sodium arsenite results in decreased activity of ALAD protein] (PMID 17188940)
- [Taurine co-treated with monoisoamyl-2,3-dimercaptosuccinate] inhibits the reaction [sodium arsenite results in decreased activity of ALAD protein] (PMID 19794907)
- Zinc Sulfate inhibits the reaction [sodium arsenite results in decreased activity of ALAD protein] (PMID 16959597)
- Curcumin inhibits the reaction [sodium arsenite results in decreased expression of ALB protein] (PMID 18809455)
- [sodium arsenite co-treated with Cadmium Chloride co-treated with lead acetate co-treated with Mercuric Chloride co-treated with chromium trioxide co-treated with nickel chloride co-treated with manganese chloride co-treated with ferric chloride] results in decreased expression of ALB protein (PMID 17657459)
- [Sodium Selenite co-treated with Plant Extracts] inhibits the reaction [sodium arsenite results in decreased expression of ALB protein] (PMID 26085057)
- [Ascorbic Acid co-treated with alpha-Tocopherol] inhibits the reaction [sodium arsenite results in increased expression of ALPL mRNA] (PMID 37704839)
- ethyl 6-(N-(2-chloro-4-fluorophenyl)sulfamoyl)cyclohex-1-ene-1-carboxylate inhibits the reaction [sodium arsenite results in increased expression of ALPL protein] (PMID 39083929)
- [alpha-Tocopherol co-treated with Ascorbic Acid] inhibits the reaction [sodium arsenite results in increased expression of ANXA2 mRNA] (PMID 39325335)
- carvacrol inhibits the reaction [sodium arsenite results in increased expression of APAF1 mRNA] (PMID 39318027)
- zingerone inhibits the reaction [sodium arsenite results in increased expression of APAF1 mRNA] (PMID 38897041)
- [alpha-Tocopherol co-treated with Ascorbic Acid] inhibits the reaction [sodium arsenite results in decreased expression of ARHGDIA mRNA] (PMID 39325335)
- [sodium arsenite results in increased abundance of Cacodylic Acid] which results in increased expression of AS3MT protein (PMID 39746780)
- sodium arsenite promotes the reaction [[[ATF2 protein binds to ATF2 protein] which binds to PCK1 promoter] which results in increased expression of PCK1 mRNA] (PMID 9712902)
- Melatonin inhibits the reaction [sodium arsenite results in increased expression of ATF4 protein] (PMID 17645694)
- Melatonin inhibits the reaction [sodium arsenite results in increased activity of ATF6 protein] (PMID 18715270)
- zingerone inhibits the reaction [sodium arsenite results in increased expression of ATF6 mRNA] (PMID 38897041)
- ATG7 mutant form inhibits the reaction [sodium arsenite results in decreased expression of SNCA] (PMID 25639566)
- Taurine inhibits the reaction [sodium arsenite results in increased expression of BAD protein] (PMID 19429265, 19616567)
- Acetylcysteine inhibits the reaction [[sodium arsenite results in increased abundance of Arsenic] which results in increased expression of BAX mRNA] (PMID 32402895)
- [Ascorbic Acid co-treated with alpha-Tocopherol] inhibits the reaction [sodium arsenite results in increased expression of BAX protein] (PMID 37704839)
- Calcitriol inhibits the reaction [sodium arsenite results in increased expression of BAX protein] (PMID 39771102)
- carvacrol inhibits the reaction [sodium arsenite results in increased expression of BAX mRNA] (PMID 39318027)
- chelerythrine inhibits the reaction [sodium arsenite inhibits the reaction [Cisplatin results in increased expression of BAX protein]] (PMID 12690470)
- Curcumin inhibits the reaction [sodium arsenite results in increased expression of BAX protein] (PMID 24952339, 27966075)
- ebselen inhibits the reaction [sodium arsenite results in increased expression of BAX protein] (PMID 30558456)
- ethyl 6-(N-(2-chloro-4-fluorophenyl)sulfamoyl)cyclohex-1-ene-1-carboxylate inhibits the reaction [sodium arsenite results in increased expression of BAX protein] (PMID 39771102)
